SLC25A2 (Homo sapiens): relations recorded in Comparative Toxicogenomics Database
Pathway Commons computed the links between genes from records about chemicals. Many just mean that two genes share a chemical or a treatment in the cited papers.

SLC25A2 has its expression controlled by PPARA [PMID 19710929].
SLC25A2 is affected by (-)-epigallocatechin 3-gallate [PMID 22079256]; aristolochic acid A [PMID 33212167]; benzo[a]pyrene [PMID 27901495]; hydroquinone O-beta-D-glucopyranoside [PMID 17103032]; kojic acid [PMID 16595896]; levonorgestrel [PMID 19074003]; pirinixic acid [PMID 19710929]; potassium chromate [PMID 22079256]; testosterone undecanoate [PMID 19074003].